# transporter
Organism: Homo sapiens
Source: DGIdb, functional category of intercellular communication

Members (28):
1. ABCA1, ABCA10, ABCA12, ABCA13, ABCA3, ABCA6, ABCA7, ABCA8, ABCA9, ABCB1, ABCB4, ABCB5, ABCC1, ABCC10, ABCC11, ABCC12, ABCC2, ABCC3, ABCC4, ABCC5, ABCC6, ABCC8, ABCC9, ABCG2, ABCG5, ABCG8, CFTR, RALBP1